SEED subsystem: Malonate decarboxylase

Functional roles, each with the reactions it catalyses.

Malonate decarboxylase alpha subunit
  H+ + Malonate => CO2 + Acetate (rxn12206)
Malonate decarboxylase beta subunit
  H+ + Malonate => CO2 + Acetate (rxn12206)
Malonate decarboxylase delta subunit
  H+ + Malonate => CO2 + Acetate (rxn12206)
Malonate decarboxylase gamma subunit
  H+ + Malonate => CO2 + Acetate (rxn12206)
Malonyl CoA acyl carrier protein transacylase (EC 2.3.1.39)
  H+ + Malonate => CO2 + Acetate (rxn12206)
Phosphoribosyl-dephospho-CoA transferase (EC 2.7.7.-)
  H+ + Malonate => CO2 + Acetate (rxn12206)
Triphosphoribosyl-dephospho-CoA synthetase (EC 2.7.8.25)
  H+ + Malonate => CO2 + Acetate (rxn12206)
Malonate transporter, MadL subunit
  Malonate [outside] + Na+ [outside] <=> Malonate [inside] + Na+ [inside] (rxn12432)
Malonate transporter, MadM subunit
  Malonate [outside] + Na+ [outside] <=> Malonate [inside] + Na+ [inside] (rxn12432)

Class: Carbohydrates > Organic acids